Reaction: Peonidin-3-glucoside = Cyanidin 3-O-glucoside
Not balanced or not checked.
Compounds:
- Peonidin-3-glucoside (MNXM1366648; seedM:cpd08923), C22H22O11, charge 0, SMILES COC1=CC(C2=C(O[C@@H]3O[C@H](CO)[C@@H](O)[C@H](O)[C@H]3O)C=C3C(=O)C=C(O)C=C3O2)=CC=C1O
- Cyanidin 3-O-glucoside (MNXM1371016; seedM:cpd05511), C21H20O11, charge 0, SMILES O=C1C=C(O)C=C2OC(C3=CC=C(O)C(O)=C3)=C(O[C@@H]3O[C@H](CO)[C@@H](O)[C@H](O)[C@H]3O)C=C12

The same reaction in each source database:
- ModelSEED: Cyanidin 3-O-glucoside = Peonidin-3-glucoside

Names: R06548

Source identifiers: ModelSEED rxn04403
MetaNetX MNXR197378
